2,5,6-Trihydroxy-5,6-dihydroquinoline
KEGG compound C06339

[Properties]
  Formula: C9H9NO3
  Exact mass: 179.0582
  Mol weight: 179.17

[Reactions]
  Quinolin-2-ol + Oxygen + NADH + H+ <=> 2,5,6-Trihydroxy-5,6-dihydroquinoline + NAD+ (R05157, EC 1.14.12.16)

[Cross-references]
  PubChem: 8575
  NIKKAJI: J2.761.005F
